Type: synthetic organic, approved drug

Targets:
- Janus kinase 1 [JAK1] (inhibitor, inhibition; pIC50 8.2; human; PMID 24417533)
- Janus kinase 1 [JAK1] (inhibitor, inhibition; pIC50 8.5-10.1; human; PMID 20130243, 23061660)
- Janus kinase 2 [JAK2] (inhibitor, inhibition; pIC50 8.6-9.6; human; PMID 20130243, 23061660)
- Janus kinase 2 [JAK2] (inhibitor, inhibition; pIC50 8.1; human; PMID 24417533)
- Janus kinase 3 [JAK3] (inhibitor, inhibition; pIC50 6.3; human; PMID 24417533)
- Janus kinase 3 [JAK3] (inhibitor, inhibition; pIC50 8.5; human; PMID 23061660)
- tyrosine kinase 2 [TYK2] (inhibitor, inhibition; pIC50 7.5; human; PMID 24417533)
- tyrosine kinase 2 [TYK2] (inhibitor, inhibition; pIC50 9.3; human; PMID 23061660)

Ligand: ruxolitinib